MNXR185509: reaction in the MetaNetX namespace

Reaction: ambiguine B + CO2 + succinate + H2O = ambiguine C + 2-oxoglutarate + H(+) + O2 + chloride
Mass and charge balanced.

The same reaction in each source database:
- ModelSEED rxn44057: O2 + 2-Oxoglutarate + H+ + Cl- + ambiguine C = H2O + CO2 + Succinate + ambiguine B
